Curated chemical-gene interactions, Comparative Toxicogenomics Database
Organism: Xenopus laevis

Effects on cell and tissue processes:
- [cumene co-treated with terics co-treated with the compound co-treated with Ethylene Glycol co-treated with n-butoxyethanol co-treated with naphthalene] results in decreased cellular response to virus, in Kidney (PMID 30011011)
- [[cumene co-treated with terics co-treated with the compound co-treated with Ethylene Glycol co-treated with n-butoxyethanol co-treated with naphthalene] results in decreased cellular response to virus] which results in decreased expression of TNF.L mRNA, in Kidney (PMID 30011011)
- [cumene co-treated with terics co-treated with the compound co-treated with Ethylene Glycol co-treated with n-butoxyethanol co-treated with naphthalene] affects regulation of defense response to virus by host, in Kidney (PMID 30011011)
- [[cumene co-treated with terics co-treated with the compound co-treated with Ethylene Glycol co-treated with n-butoxyethanol co-treated with naphthalene] affects regulation of defense response to virus by host] which results in decreased expression of TNF.L mRNA, in Kidney (PMID 30011011)

Compound: Nonidet P-40 (MeSH C010615)
